Ganglioside GM1(d20:0)

SwissLipids class SLM:000758475.
Synonyms: beta-D-galactosyl-(1->3)-N-acetyl-beta-D-galactosaminyl-(1->4)-[N-acetyl-alpha-neuraminosyl-(2->3)]-beta-D-galactosyl-(1->4)-beta-D-glucosyl-(1<->1')-ceramide(d20:0)(1-)
Parent class: Ganglioside GM1a
Formula: C58H101N3O31R
SMILES: C([C@@H]([C@@H](CCCCCCCCCCCCCCCCC)O)NC(*)=O)O[C@H]1[C@@H]([C@H]([C@@H]([C@H](O1)CO)O[C@H]2[C@@H]([C@H]([C@H]([C@H](O2)CO)O[C@H]3[C@@H]([C@H]([C@H]([C@H](O3)CO)O)O[C@H]4[C@@H]([C@H]([C@H]([C@H](O4)CO)O)O)O)NC(C)=O)O[C@@]5(C[C@@H]([C@H]([C@@](O5)([C@@H]([C@@H](CO)O)O)[H])NC(C)=O)O)C([O-])=O)O)O)O
ChEBI: CHEBI:141673
Lipid structures in the class: 85